MNXR201934: reaction in the MetaNetX namespace

Reaction: diphosphate + (E,E)-piperoyl-CoA + AMP = (E,E)-piperate + ATP + CoA
Mass and charge balanced.
Compounds:
- diphosphate (MNXM11; chebi:33019), HO7P2, charge -3, SMILES [H]OP(=O)([O-])OP(=O)([O-])[O-]
- (E,E)-piperoyl-CoA (MNXM4193; chebi:57325), C33H40N7O19P3S, charge -4, SMILES CC(C)(COP(=O)([O-])OP(=O)([O-])OC[C@H]1O[C@@H](N2C=NC3=C2N=CN=C3N)[C@H](O)[C@@H]1OP(=O)([O-])[O-])[C@@H](O)C(=O)NCCC(=O)NCCSC(=O)/C=C/C=C/C1=CC2=C(C=C1)OCO2
- AMP (MNXM728294; chebi:456215), C10H12N5O7P, charge -2, SMILES NC1=NC=NC2=C1N=CN2[C@@H]1O[C@H](COP(=O)([O-])[O-])[C@@H](O)[C@H]1O
- (E,E)-piperate (MNXM31473; chebi:192831), C12H9O4, charge -1, SMILES O=C([O-])/C=C/C=C/C1=CC=C2OCOC2=C1
- ATP (MNXM3; chebi:30616), C10H12N5O13P3, charge -4, SMILES NC1=NC=NC2=C1N=CN2[C@@H]1O[C@H](COP(=O)([O-])OP(=O)([O-])OP(=O)([O-])[O-])[C@@H](O)[C@H]1O
- CoA (MNXM727276; chebi:57287), C21H32N7O16P3S, charge -4, SMILES CC(C)(COP(=O)([O-])OP(=O)([O-])OC[C@H]1O[C@@H](N2C=NC3=C2N=CN=C3N)[C@H](O)[C@@H]1OP(=O)([O-])[O-])[C@@H](O)C(=O)NCCC(=O)NCCS

The same reaction in each source database:
- Rhea 73571: (E,E)-piperate + ATP + CoA = (E,E)-piperoyl-CoA + AMP + diphosphate
